Three IPA Canonical Signaling Pathways: CD40, IL-1, and Chemokine Signaling in TGFB1+LPS+IFNGamma-treated astrocytes
Inflammatory Mediators Alter the Astrocyte Transcriptome and Calcium Signaling Elicited by Multiple G-Protein-Coupled Receptors. Mary E. Hamby, et al. J Neurosci. 2012 Oct 17;32(42):14489-14510. PMC3518872, F4

Three IPA Canonical Signaling Pathways: CD40, IL-1, and Chemokine Signaling in TGF-β1+LPS+IFNγ-treated astrocytes. A–C, Schematic diagrams of three of the top significantly altered predesignated Canonical Signaling identified using Ingenuity Pathway Analysis software (IPA; Ingenuity) as being affected by TGF-β1+LPS+IFNγ-treatment of astrocytes. As selected from , these pathways are CD40 Signaling (A), IL-1 Signaling (B), and Chemokine Signaling (C). Molecules are indicated by standard abbreviations. Relative changes in gene expression are depicted by gradated shades of color coding: red, up; green, down; white, no change or not applicable. Direct and indirect interactions between molecules are depicted by solid and dotted lines, respectively.

Possible Homo sapiens genes, matched automatically to the figure's text: CD40, TRAF6, TRAF2, TRAF1, TRAF5, STAT3, TOLLIP, MYD88, TRAF3, ECSIT, TAB2, TAB1, UNK, JAK1, MAPKAPK2, ATF1, ICAM1, LTA, FCER2, CCR5, CCR3, CXCR4, RHOA, ROCK2, RHO, NOX1
